Purine metabolism in Vibrio phage phiVC8

Class: Purine metabolism

Member: N6-succino-2-amino-2'-deoxyadenylate synthase, gene purZ, UniProt G3FFN6, EC 6.3.4.25
  dGMP + L-aspartate + ATP => (2S)-2-amino-2'-deoxyadenylo-succinate + ADP + phosphate + 2 H(+) [RHEA:67628] PMID:33926954, PMID:33926955
  Cofactors: Mg(2+)
  Function: Involved in the synthesis of the atypical nucleotide dZTP (2-amino-2'-deoxyadenosine-5'-triphosphate) (PubMed:33926954). Catalyzes the condensation of aspartate with deoxyguanylate into dSMP (N6-succino-2-amino-2'-deoxyadenylate), which undergoes defumarylation and phosphorylation respectively by host PurB and guanylate/nucleoside diphosphate kinases to give dZTP (PubMed:33926955). dZTP is integrated into the viral genome instead of adenine by the viral DNA polymerase. This Z-base probably completely replaces adenosine and forms a triple bond to the opposite T-base (PubMed:33926955). The resulting non-standard viral DNA is called Z-genome (PubMed:33926955). The chemically modified DNA is probably harder for the host bacteria to digest with nucleases or restriction enzymes (Probable).
  Evidence for the pathway: experimental (PMID:33926954)
